Reaction catalysed:
- a 2-oxocarboxylate + 2 oxidized [2Fe-2S]-[ferredoxin] + CoA = an acyl-CoA + 2 reduced [2Fe-2S]-[ferredoxin] + CO2 + H(+)
Rhea reactions: a 2-oxocarboxylate + 2 oxidized [2Fe-2S]-[ferredoxin] + CoA = an acyl-CoA + 2 reduced [2Fe-2S]-[ferredoxin] + CO2 + H(+) (RHEA:42316)
Cofactors recorded on its proteins: [4Fe-4S] cluster (6), thiamine diphosphate (6), Mg(2+) (6)

Swiss-Prot proteins (12 in 4 organisms):
- Aeropyrum pernix (strain ATCC 700893 / DSM 11879 / JCM 9820 / NBRC 100138 / K1): APE_2126.1 (Q9YA13), APE_1473.1 (Q9YBX7), APE_2128 (Q9YA11), APE_1472 (Q9YBX8)
- Saccharolobus solfataricus (Sulfolobus solfataricus): SSOP1_2913 (A0A0E3JT70), SSOP1_2914 (A0A0E3KBH3)
- Sulfolobus sp: P72578, P72579
- Sulfurisphaera tokodaii (strain DSM 16993 / JCM 10545 / NBRC 100140 / 7) (Sulfolobus tokodaii): ST2300 (Q96Y66), ST2435 (Q96XT2), ST2298 (Q96Y68), ST2433 (Q96XT4)

This is EC 1.2.7.11, 2-oxoacid oxidoreductase (ferredoxin).
Other names: OFOR
Class: Oxidoreductases (EC 1.-.-.-) > Acting on the aldehyde or oxo group of donors (EC 1.2.-.-) > With an iron-sulfur protein as acceptor (EC 1.2.7.-)
Comments:
- This enzyme is a member of the 2-oxoacid oxidoreductases, a family of enzymes that oxidatively decarboxylate different 2-oxoacids to form their CoA derivatives, and are differentiated based on their substrate specificity.
- For example, see EC 1.2.7.3 and EC 1.2.7.7.
